# Fomivirsen sodium (USAN)
KEGG drug D02736
Also called: Vitravene preservative free (TN)

Properties:
- Formula: C204H243N63O114P20S20. 20Na
- Exact mass: 7117.2274
- Mol weight: 7122.0365
- Type: Antisense oligonucleotide

Efficacy:
- Antiviral, Translation inhibitor

Targets:
- HCMV IE2 (mRNA)

Pathways of the targets:
- Human cytomegalovirus infection (ko05163)

Class:
- Antiviral
- DG01937  Anti-cytomegalovirus agent

Classification:
- Anatomical Therapeutic Chemical (ATC) classification > S SENSORY ORGANS > S01 OPHTHALMOLOGICALS > S01A ANTIINFECTIVES > S01AD Antivirals > S01AD08 Fomivirsen
- Drug groups > Antiviral > DG01937  Anti-cytomegalovirus agent > DG01125  Fomivirsen
- Antimicrobials > Antivirals > Polyprotein cleavage inhibitor > HCMV IE2 antisense

Comment:
- Therapy of cytomegalovirus retinitis
- ATC code: S01AD08
- Chemical structure group: DG01125

Cross-references:
- CAS: 160369-77-7
- PubChem: 47205814
